Curated chemical-gene interactions, Comparative Toxicogenomics Database
Organism: Daphnia magna

Effects on cell and tissue processes:
- the compound results in increased choline biosynthetic process (PMID 26898711)

Compound: Firemaster 550 (MeSH C000591741)
